Melittin (gene MELT, UniProt Q8LW54, HMDBP13934); also called MEL, MLT

Organism: Apis cerana
Specific function: Main toxin of bee venom with strong hemolytic activity and antimicrobial activity. It has enhancing effects on bee venom phospholipase A2 activity. This amphipathic toxin binds to negatively charged membrane surface and forms pore by inserting into lipid bilayers inducing the leakage of ions and molecules and the enhancement of permeability that ultimately leads to cell lysis. It acts as a voltage-gated pore with higher selectivity for anions over cations. The ion conductance has been shown to be voltage-dependent. Self-association of melittin in membranes is promoted by high ionic strength, but not by the presence of negatively charged lipids. In vivo, intradermal injection into healthy human volunteers produce sharp pain sensation and an inflammatory response. It produces pain by activating primary nociceptor cells directly and indirectly due to its ability to activate plasma membrane phospholipase A2 and its pore-forming activity.
Domains: Melittin (PF01372)

Gene Ontology:
Biological process: ion transport; hemolysis in other organism
Cellular component: extracellular region; pore complex; other organism cell membrane
Molecular function: protein kinase inhibitor activity; toxin activity; porin activity